# EFCAB2
Organism: Homo sapiens
Identifier: Q5VUJ9
Protein name: Dynein regulatory complex protein 8

Regulation collected from pathway and interaction resources:
AR (Androgen receptor) regulates transcription of EFCAB2 [HTRIdb; PMID 20610535]
FOXP3 (Forkhead box protein P3) regulates transcription of EFCAB2 [HTRIdb; PMID 20554955]
GATA2 (Endothelial transcription factor GATA-2) represses transcription of EFCAB2 [ORegAnno, PAZAR, DoRothEA confidence A; PMID 22951020]

Intercellular roles and location: intracellular